Pathway figure: Foetal liver-placenta-maternal liver excretory pathway
Paper: Excretion of biliary compounds during intrauterine life. Rocio IR Macias, et al. World J Gastroenterol. 2009 Feb 21;15(7):817-828. PMC2653381, Figure 1

Caption: The foetal liver-placenta-maternal liver excretory pathway. Schematic representation of transporters (NTCP, sodium-taurocholate co-transporting polypeptide; OATP: Organic anion-transporting polypeptide), ATP-dependent pumps (BCRP: Breast cancer resistance protein; BSEP: Bile salt export pump; MDR: Multidrug resistance protein; MRP: Multidrug resistance-associated protein), and phase I (ALDH: Aldehyde dehydrogenase; BVR: Biliverdin reductase; CYP: Cytochrome P450 enzyme; HO: Heme oxygenase) and II (EH: Epoxide hydrolase; GST: Glutathione-S-transferase; NAT: N-acetyltransferase; ST: Sulfotransferase; UGT: UDP-glucuronosyl transferase) enzymes involved in excretion of biliary compounds during intrauterin life.
